Increase, Hepatocellular lipotoxicity
Key event 2405, AOP-Wiki

Level of organisation: Cellular
Upstream events: Increase, Liver steatosis
Downstream events: Increase, Oxidative Stress; Increase, Endoplasmic reticulum stress; Increase, Mitochondrial dysfunction

Part of:
- Increased 11β-Hydroxysteroid dehydrogenase type 1 activity leading to MASLD progression via insulin resistance-associated mitochondrial dysfunction (AOP 624, as key event)
- Increased 11β-Hydroxysteroid dehydrogenase type 1 activity leading to MASLD progression via insulin resistance-associated oxidative stress (AOP 625, as key event)
- Increased 11β-Hydroxysteroid dehydrogenase type 1 activity leading to MASLD progression via insulin resistance-associated endoplasmic reticulum stress (AOP 626, as key event)
- Increased 11β-Hydroxysteroid dehydrogenase type 1 activity leading to MASLD progression via lipogenesis-associated mitochondrial dysfunction (AOP 627, as key event)
- Increased 11β-Hydroxysteroid dehydrogenase type 1 activity leading to MASLD progression via lipogenesis-associated oxidative stress (AOP 628, as key event)
- Increased 11β-Hydroxysteroid dehydrogenase type 1 activity leading to MASLD progression via lipogenesis-associated endoplasmic reticulum stress (AOP 629, as key event)